MNXR162983: Metabolism (Formation/Degradation) of ThrPheArg

Reaction: L-threonine + L-arginine + L-phenylalanine = Threonyl-Phenylalanyl-Arginine + 2 H2O
Mass and charge balanced.
Compounds:
- L-threonine (MNXM142; chebi:57926), C4H9NO3, charge 0, SMILES C[C@@H](O)[C@H]([NH3+])C(=O)[O-]
- L-arginine (MNXM739527; chebi:32682), C6H15N4O2, charge 1, SMILES NC(=[NH2+])NCCC[C@H]([NH3+])C(=O)[O-]
- L-phenylalanine (MNXM741664; chebi:58095), C9H11NO2, charge 0, SMILES [NH3+][C@@H](CC1=CC=CC=C1)C(=O)[O-]
- Threonyl-Phenylalanyl-Arginine (MNXM744914; biggM:thrphearg), C19H31N6O5, charge 1, SMILES C[C@@H](O)[C@@H](N)C(=O)N[C@@H](CC1=CC=CC=C1)C(=O)N[C@H](CCCNC(N)=[NH2+])C(=O)O
- H2O (WATER; mnx:WATER), H2O, charge 0, SMILES [H]O[H]

The same reaction in each source database:
- BiGG THRPHEARGr (Metabolism (Formation/Degradation) of ThrPheArg): L-Arginine + L-Phenylalanine + L-Threonine = 2 H2O H2O + Threonyl-Phenylalanyl-Arginine
